Kinetic measurements of one enzymatic reaction
Homo sapiens: long-chain-aldehyde dehydrogenase (EC 1.2.1.48). Source: Human liver fatty aldehyde dehydrogenase: microsomal localization, purification, and biochemical characterization (PMID 9133646).
  - forward direction; tissue liver; pH 9.8, 37 °C; Km(Eicosanal) 3.8e-05 M, concentration(NAD+) 0.0015 M, Vmax 0.0009167 mol s^-1 g^-1, Vmax/Km(Eicosanal) 23.33 l g^-1 s^-1, concentration(unknown compound) 0.005 mg/ml

Reaction: NAD+ + H2O + Eicosanal <-> NADH + H+ + Arachidic acid (SABIO-RK)
MetaNetX Reaction: MNXR132950